# Geranic acid + CoA <=> trans-Geranyl-CoA + H2O
KEGG reaction R08097

Equation
Geranic acid + CoA <=> trans-Geranyl-CoA + H2O

Compounds
- H2O (C00001, H2O)
- CoA (C00010, C21H36N7O16P3S)
- Geranic acid (C16461, C10H16O2)
- trans-Geranyl-CoA (C16465, C31H50N7O17P3S)

Substrate-product pairs
- CoA / trans-Geranyl-CoA (RC00004)
- Geranic acid / trans-Geranyl-CoA (RC00131)

Pathways
- Pinene, camphor and geraniol degradation (map00907)
- Microbial metabolism in diverse environments (map01120)

Enzymes
- (EC 2.8.3.-)

Comment
- geranic acid CoA-transferase
